Type: synthetic organic, approved drug

Targets:
- GluA1 [GRIA1] (allosteric modulator, positive, non-selective; human)
- GluA2 [GRIA2] (allosteric modulator, positive, non-selective; human)
- GluA3 [GRIA3] (allosteric modulator, positive, non-selective; human)
- GluA4 [GRIA4] (allosteric modulator, positive, non-selective; human)

Ligand: aniracetam